Organism: Homo sapiens
Location: Nucleus; Cytoplasm; Cytoplasm; cytoskeleton
General function: Involved in chloride transport
Specific function: The interaction with Sm proteins inhibits their assembly on U RNA and interferes with snRNP biogenesis. Inhibits the binding of survival motor neuron protein (SMN) to Sm proteins. May participate in cellular volume control by activation of a swelling-induced chloride conductance pathway

Associated metabolites
Chloride ion

Gene Ontology
Process: chloride transport; inorganic anion transport; anion transport; ion transport; cell volume homeostasis; transport; establishment of localization; cellular homeostasis; cellular process

References
PMID 14702039, PMID 15489334, PMID 18669648, PMID 19690332, PMID 18691976, PMID 19369195, PMID 17081983, PMID 19413330, PMID 17525332, PMID 17487921, PMID 17287340, PMID 18318008, PMID 19367720, PMID 16087681, PMID 8579598, PMID 7887970, PMID 9359436, PMID 10825435, PMID 10330151, PMID 11713266

Protein: Methylosome subunit pICln (gene CLNS1A, UniProt P54105, HMDBP08221, locus 11q13.5-q14); also called Chloride channel, nucleotide sensitive 1A, Chloride conductance regulatory protein ICln, Chloride ion current inducer protein, ClCI, I(Cln), Reticulocyte pICln